Organism: Aliarcobacter butzleri (strain RM4018) (Arcobacter butzleri)

Sub-pathway: isopentenyl diphosphate from 1-deoxy-D-xylulose 5-phosphate
Step 2 of 6: Bifunctional enzyme IspD/IspF, gene ispDF (Abu_0126), UniProt A8ER37, EC 2.7.7.60, 4.6.1.12
  2-C-methyl-D-erythritol 4-phosphate + CTP + H(+) = 4-CDP-2-C-methyl-D-erythritol + diphosphate [RHEA:13429]
  4-CDP-2-C-methyl-D-erythritol 2-phosphate = 2-C-methyl-D-erythritol 2,4-cyclic diphosphate + CMP [RHEA:23864]
  Cofactors: a divalent metal cation
  Function: Bifunctional enzyme that catalyzes the formation of 4-diphosphocytidyl-2-C-methyl-D-erythritol from CTP and 2-C-methyl-D-erythritol 4-phosphate (MEP) (IspD), and catalyzes the conversion of 4-diphosphocytidyl-2-C-methyl-D-erythritol 2-phosphate (CDP-ME2P) to 2-C-methyl-D-erythritol 2,4-cyclodiphosphate (ME-CPP) with a corresponding release of cytidine 5-monophosphate (CMP) (IspF).
  Evidence for the pathway: by sequence model
Step 4 of 6: Bifunctional enzyme IspD/IspF, gene ispDF (Abu_0126), UniProt A8ER37, EC 2.7.7.60, 4.6.1.12
  2-C-methyl-D-erythritol 4-phosphate + CTP + H(+) = 4-CDP-2-C-methyl-D-erythritol + diphosphate [RHEA:13429]
  4-CDP-2-C-methyl-D-erythritol 2-phosphate = 2-C-methyl-D-erythritol 2,4-cyclic diphosphate + CMP [RHEA:23864]
  Cofactors: a divalent metal cation
  Evidence for the pathway: by sequence model

Pathway: isopentenyl diphosphate biosynthesis via DXP pathway (isoprenoid biosynthesis) in Aliarcobacter butzleri (strain RM4018) (Arcobacter butzleri).
